Candidate Homo sapiens genes, from OCR of the figure and alias matching: DHFR, HLA-DRB1, MTHFR, CBS

Caption: Folate cycle and related genes. DHF: Dihydrofolate; THF: Tetrahydrofolate; SAM: S-adenosyl methionine; SAH: S-adenosyl Homocysteine; MTHFR: Methylenetetrahydrofolate reductase; RCF: Reduced folate carrier; DHFR: Dihydrofolate reductase; dUMP: Uridine monophosphate; dTMP: Thymidine monophosphate; DMG: Dimethylglycine; MS: Methionine synthase; CBS: Cystathionine-β-synthase; H-X: Methyl acceptor; H-CH3: Methylated acceptor; TS: Thymidylate synthase; MTHFD1: Methylenetetrahydrofolate dehydrogenase-1 (NADP+ dependent); CSE: Cystathionine γ-lyase; GCS: γ-glutamylcysteine synthetase; GSH: Glutathione; GSSG: Glutathione disulfide.
Paper: Genetics and Epigenetics of One-Carbon Metabolism Pathway in Autism Spectrum Disorder: A Sex-Specific Brain Epigenome?. Veronica Tisato, et al. Genes (Basel). 2021 May;12(5):782. PMC8161134, F1
Pathway figure: Genetics and Epigenetics of One-Carbon Metabolism Pathway in Autism Spectrum Disorder: A Sex-Specific Brain Epigenome?
